Pathway: N-acetylneuraminate degradation
Organism: Lysinibacillus sphaericus (strain C3-41)

Class: Amino-sugar metabolism

Sub-pathway: D-fructose 6-phosphate from N-acetylneuraminate
Step 5 of 5: Glucosamine-6-phosphate deaminase, gene nagB (Bsph_0351), UniProt B1HUU8, EC 3.5.99.6
  alpha-D-glucosamine 6-phosphate + H2O = beta-D-fructose 6-phosphate + NH4(+) [RHEA:12172]
  Evidence for the pathway: by sequence model
